Curated chemical-gene interactions, Comparative Toxicogenomics Database
Organism: Gobiocypris rarus

The compound results in increased expression of mRNA:
- DIO2, SLC5A5, SPATA17, SPATA4, THRAA, TTR (PMID 21901812)

The compound affects the expression of mRNA:
- DIO2, SLC5A5 (PMID 21901812)

Compound: decabromobiphenyl ether (MeSH C010902)
